Reaction: H2O + 5-Thioguanidinovaleric acid <-> Urea + 5-Sulfanylpentanoic acid (SABIO-RK)

Rattus norvegicus: arginase (EC 3.5.3.1), Arg1 (P07824). Source: Synthesis and evaluation of alternative substrates for arginase (PMID 12020133).
  - 5-Thioguanidinovaleric acid + H2O => 5-Sulfanylpentanoic acid + Urea; tissue liver; recombinant; pH 9; kcat/Km(5-Thioguanidinovaleric acid) 6.3 M^-1 s^-1, concentration(5-Thioguanidinovaleric acid) 0.0003 to 0.006 M, concentration(unknown compound) 0.042 mg/ml, kcat 0.01333 ± 0.003333 s^-1, Km(5-Thioguanidinovaleric acid) 0.0021 ± 0.0006 M